CPD-17927 (cpd36499) in ModelSEED biochemistry

formula C95H151N8O28P2R, charge -4; SMILES *O[C@H]1[C@H](O)[C@@H](NC(C)=O)[C@H](O[C@H]2[C@H](O[C@H](C)C(=O)N[C@@H](C)C(=O)N[C@H](CCC(=O)N[C@@H](CCC[C@@H]([NH3+])C(=O)[O-])C(=O)N[C@H](C)C(=O)N[C@H](C)C(=O)[O-])C(=O)[O-])[C@@H](NC(C)=O)[C@@H](OP(=O)([O-])OP(=O)([O-])OC/C=C(/C)CC/C=C(/C)CC/C=C(/C)CC/C=C(/C)CC/C=C(/C)CC/C=C(/C)CC/C=C(/C)CC/C=C(/C)CC/C=C(\C)CC/C=C(\C)CCC=C(C)C)O[C@@H]2CO)O[C@@H]1CO

Synonyms: a nascent peptidoglycan with (L-alanyl-gamma-D-glutamyl-meso-2,6-diaminopimeloyl-D-alanyl-D-alanine) pentapeptide

MetaCyc CPD-17927

Formed in:
- GlcNAc-(1->4)-MurNAc-pentapeptide-diphosphoundecaprenol + CPD-17927 <=> Bactoprenyl diphosphate + CPD-17927 (rxn60854)
Consumed in:
- CPD-17927 + CPD-17931 <=> D-Alanine + a nascent peptidoglycan with D,D cross-links (meso-diaminopimelate containing) (rxn42215)
- CPD-17927 <=> H+ + Bactoprenyl diphosphate + GlcNAc-1,6-anhydro-MurNAc-(L-alanyl-gamma-D-glutamyl-meso-2,6-diaminopimeloyl-D-alanyl-D-alanine) pentapeptide (rxn45778)
- H2O + CPD-17927 <=> D-Alanine + CPD-17926 (rxn47569)